A drug

Properties:
  Formula: (C43H73N2O14R)x. C23H16O6

Efficacy:
  Antibiotic, Protein biosynthesis inhibitor

Targets:
  50S ribosomal subunit

Pathways of the targets:
  Ribosome (ko03010)

Interactions:
  Drug interaction

Class:
  Antibacterial
  DG01551  Macrolide antibiotic
  DG01876  16-Membered ring macrolide antibiotic

Name of this drug: Spiramycin embonate
KEGG drug D08528
Also called: Cofamix STS (TN)

Classification:
  Anatomical Therapeutic Chemical (ATC) classification > J ANTIINFECTIVES FOR SYSTEMIC USE > J01 ANTIBACTERIALS FOR SYSTEMIC USE > J01F MACROLIDES, LINCOSAMIDES AND STREPTOGRAMINS > J01FA Macrolides > J01FA02 Spiramycin
  Drug groups > Antibacterial > DG01551  Macrolide antibiotic > DG01876  16-Membered ring macrolide antibiotic > DG00602  Spiramycin
  Antimicrobials > Antibacterials > Protein biosynthesis inhibitor > Macrolide

Comment:
  ATC code: J01FA02
  Chemical structure group: DG00602
  Product (DG00602): D05908<JP> D02420<JP>

Cross-references:
  CAS: 67724-08-7
  PubChem: 96025213
  NIKKAJI: J203.511A J334.615C
